decan-4-olide
Caenorhabditis elegans, Comparative Toxicogenomics Database, MeSH C109757

Decan-4-olide results in increased expression of protein:
- gst-4, sod-3 (PMID 39367589)

Interactions in context:
- decan-4-olide inhibits the reaction [Hydrogen Peroxide results in decreased expression of GST-4 protein] (PMID 39367589)
- decan-4-olide inhibits the reaction [Hydrogen Peroxide results in decreased expression of SOD-3 protein] (PMID 39367589)

Effects on cell and tissue processes:
- decan-4-olide inhibits the reaction [Hydrogen Peroxide results in increased negative regulation of pharyngeal pumping], in Pharynx, Pharyngeal Muscles (PMID 39367589)
- decan-4-olide inhibits the reaction [Hydrogen Peroxide results in increased negative regulation of reactive oxygen species biosynthetic process], in Body Regions (PMID 39367589)
- decan-4-olide results in increased positive regulation of reactive oxygen species biosynthetic process, in Body Regions (PMID 39367589)
